Lupus nephritis
KEGG disease H01500
Category: Immune system disease

Lupus nephritis is a severe organ manifestation of systemic lupus erythematosus (SLE) that can affect up to 70% of the SLE population. In childhood SLE, nephritis is present in up to 90% of the cases. This disease is one of the most serious complications of SLE, with a high morbidity and mortality. Clinical manifestations of active lupus nephritis include proteinuria, active urinary sediments, and progressive renal dysfunction. It is initiated by the deposition of immunoglobulins and formation of immune complexes in the glomerular and tubulo-interstitial compartments of the kidney. There is emerging evidence that the interaction between anti-dsDNA antibodies and kidney cells, notably mesangial cells, proximal renal tubular epithelial cells, and glomerular endothelial cells plays a significant role in disease pathogenesis.

[Drugs]
- Voclosporin

[Classification]
- Human diseases in ICD-11 classification > 04 Diseases of the immune system > Nonorgan specific systemic autoimmune disorders > 4A40  Lupus erythematosus

[Comment]
- See also H00080 Systemic lupus erythematosus.
- Lupus nephritis is staged according to the classification revised by the International Society of Nephrology (ISN) and the Renal Pathology Society (RPS) in 2003.

[Cross-references]
- ICD-11: 4A40.0Y
- MeSH: D008181
- OMIM: 607965 607966 607967

[References]
- Weening JJ et al. The classification of glomerulonephritis in systemic lupus erythematosus revisited. J Am Soc Nephrol 15:241-50 (2004) doi:10.1097/01.ASN.0000108969.21691.5D
- Yung S and Chan TM. Autoantibodies and resident renal cells in the pathogenesis of lupus nephritis: getting to know the unknown. Clin Dev Immunol 2012:139365 (2012) doi:10.1155/2012/139365
- Quintero-Del-Rio AI et al. The genetics of systemic lupus erythematosus stratified by renal disease: linkage at 10q22.3 (SLEN1), 2q34-35 (SLEN2), and 11p15.6 (SLEN3). Genes Immun 3 Suppl 1:S57-62 (2002) doi:10.1038/sj.gene.6363901
- Wang S et al. Tacrolimus versus cyclophosphamide as treatment for diffuse proliferative or membranous lupus nephritis: a non-randomized prospective cohort study. Lupus 21:1025-35 (2012) doi:10.1177/0961203312448105
- Pons-Estel GJ et al. Protective effect of hydroxychloroquine on renal damage in patients with lupus nephritis: LXV, data from a multiethnic US cohort. Arthritis Rheum 61:830-9 (2009) doi:10.1002/art.24538
